Pathway figure: Multifunctional Non-Coding RNAs Mediate Latent Infection and Recurrence of Herpes Simplex Viruses
Paper: Multifunctional Non-Coding RNAs Mediate Latent Infection and Recurrence of Herpes Simplex Viruses. Ying Zhang, et al. Infect Drug Resist. 2021;14:5335-5349. PMC8684386, F1

Caption: Three pathways of latent infection of HSV. (A) IE gene is adequate, the early expression gene is increased and largely neurons are cleaved and subsequently cleared. Due to the low copy number of HSV DNA in neurons, DNA synthesis is reduced and residual viruses are latent infection. (B) IE gene expression can produce ICP0 protein. ICP0 activates the JNK signaling pathway, and AP-1 is phosphorylated, then activate LAT. LAT sequence is complementary to the IE gene encoding ICP0, which continuously consumes ICP0, so decrease IE gene expression. ICP0 and LAT increase histone occupancy and heterochromatin levels of lytic genes and block their transcription, causing HSV latency. (C) Low levels of ICP0 can promote the expression of LAT and lytic genes in latently infected ganglion, where the loading of total histone and heterochromatin on HSV genome was increased, maintaining latency. LAT transcription can downregulate lytic gene transcription during latency. Moreover, ICP0 promoted AP-1 nuclear translocation, which promotes the expression of LAT. Subsequently many products of LAT (LAT, MiR and ORF) are produced, which will make HSV latent through anti-apoptotic pathway.
